Pathway: L-arginine degradation via AST pathway
Organism: Burkholderia vietnamiensis (strain G4 / LMG 22486) (Burkholderia cepacia (strain R1808))

Class: Amino-acid degradation

Sub-pathway: L-glutamate and succinate from L-arginine
Step 2 of 5: N-succinylarginine dihydrolase, gene astB (Bcep1808_1103), UniProt A4JCW1, EC 3.5.3.23
  N(2)-succinyl-L-arginine + 2 H2O + 2 H(+) = N(2)-succinyl-L-ornithine + 2 NH4(+) + CO2 [RHEA:19533]
  Function: Catalyzes the hydrolysis of N(2)-succinylarginine into N(2)-succinylornithine, ammonia and CO(2).
  Evidence for the pathway: by sequence model
Step 4 of 5: N-succinylglutamate 5-semialdehyde dehydrogenase, gene astD (Bcep1808_1102), UniProt A4JCW0, EC 1.2.1.71
  N-succinyl-L-glutamate 5-semialdehyde + NAD(+) + H2O = N-succinyl-L-glutamate + NADH + 2 H(+) [RHEA:10812]
  Function: Catalyzes the NAD-dependent reduction of succinylglutamate semialdehyde into succinylglutamate.
  Evidence for the pathway: by sequence model
